ethylisopropylamiloride
Homo sapiens, Comparative Toxicogenomics Database, MeSH C039614

Ethylisopropylamiloride results in decreased activity of protein:
- CYP1A1, CYP1A2, CYP1B1 (PMID 15081870)
- AOC1 (PMID 8144586)
- SLC9A1 (PMID 12562776)

Ethylisopropylamiloride results in decreased uptake of protein:
- ALB (PMID 16313995)

Ethylisopropylamiloride binds to protein:
- AOC1 (PMID 2217167)

Ethylisopropylamiloride affects the splicing of mutant form:
- FAH (PMID 23895425)

Ethylisopropylamiloride affects the expression of protein:
- SMN2 (PMID 17924536)

Ethylisopropylamiloride results in increased expression of protein:
- SRSF3 (PMID 17924536)

Ethylisopropylamiloride results in decreased expression of mRNA:
- VEGFA (PMID 16884771)

Ethylisopropylamiloride results in decreased expression of protein:
- VEGFA (PMID 16884771)

Interactions in context:
- ethylisopropylamiloride inhibits the reaction [AOC1 protein results in increased degradation of Putrescine] (PMID 8144586)
- ethylisopropylamiloride inhibits the reaction [lipopolysaccharide, E coli O55-B5 results in increased expression of CCL2 protein] (PMID 12107048)
- ethylisopropylamiloride inhibits the reaction [IL1B protein results in increased secretion of CXCL8 protein] (PMID 12065299)
- ethylisopropylamiloride inhibits the reaction [lipopolysaccharide, E coli O55-B5 results in increased expression of CXCL8 protein] (PMID 12107048)
- ethylisopropylamiloride inhibits the reaction [lipopolysaccharide, E coli O55-B5 affects the localization of and results in increased activity of NFKB1 protein] (PMID 12107048)
- ethylisopropylamiloride inhibits the reaction [lipopolysaccharide, E coli O55-B5 affects the localization of and results in increased activity of RELA protein] (PMID 12107048)
- [ethylisopropylamiloride results in decreased activity of SLC9A1 protein] which results in increased abundance of Doxorubicin (PMID 15729714)
- ethylisopropylamiloride affects the splicing of and affects the expression of SMN2 mRNA (PMID 17924536)

Effects on cell and tissue processes:
- ethylisopropylamiloride results in increased cell death, in Umbilical Veins, Endothelium, Cell Line (PMID 19302589)
